Causal activity model. Organism: Danio rerio.

1. activity of il34 [mutant phenotype: PMID 40083929]
   is causally upstream of or within regulation of bone mineralization [mutant phenotype: PMID 40083929]

Gene products: il34

Model: Regulation of bone mineralization enabled by il34 Drer